SR 90107A-ORG 31540
Homo sapiens, Comparative Toxicogenomics Database, MeSH C417062

Effects on cell and tissue processes:
- SR 90107A-ORG 31540 inhibits the reaction [SERPINC1 protein results in increased positive regulation of lymphocyte chemotaxis], in Lymphocytes (PMID 11801740)
- SR 90107A-ORG 31540 inhibits the reaction [SERPINC1 protein results in increased positive regulation of monocyte chemotaxis], in Monocytes (PMID 11801740)
